Organism: Mycobacterium tuberculosis (strain ATCC 25618 / H37Rv)

Member: 1,4-alpha-glucan branching enzyme GlgB, gene glgB (Rv1326c), UniProt P9WN45, EC 2.4.1.18
  Transfers a segment of a (1->4)-alpha-D-glucan chain to a primary hydroxy group in a similar glucan chain. PMID:17005418, PMID:20444687
  Regulation: Is inhibited by divalent cations such as Zn(2+) and Cu(2+), but not by Mg(2+), Mn(2+) and Ca(2+). Is not inhibited by several known inhibitors of the GH13 family such as ADP, ADP glucose, tunicamycin, castenospermine, nojirimycin, or acarbose.
  Function: Essential enzyme that catalyzes the formation of the alpha-1,6-glucosidic linkages in glucan chains by scission of a 1,4-alpha-linked oligosaccharide from growing alpha-1,4-glucan chains and the subsequent attachment of the oligosaccharide to the alpha-1,6 position. Is involved in the biosynthesis of both glycogen and capsular alpha-D-glucan.
  Evidence for the pathway: experimental (PMID:18808383)
Member: Glucose-1-phosphate adenylyltransferase, gene glgC (Rv1213), UniProt P9WN43, EC 2.7.7.27
  alpha-D-glucose 1-phosphate + ATP + H(+) = ADP-alpha-D-glucose + diphosphate [RHEA:12120]
  Function: Involved in the biosynthesis of ADP-glucose building block required in the biosynthesis of maltose-1-phosphate (M1P) and in the elongation reactions to produce linear alpha-1,4-glucans. Catalyzes the reaction between ATP and alpha-D-glucose 1-phosphate (G1P) to produce pyrophosphate and ADP-Glc.
  Evidence for the pathway: experimental (PMID:18808383, PMID:27513637)
Member: Alpha-maltose-1-phosphate synthase, gene glgM (Rv1212c), UniProt P9WMZ1, EC 2.4.1.342
  ADP-alpha-D-glucose + alpha-D-glucose 1-phosphate = alpha-maltose 1-phosphate + ADP + H(+) [RHEA:50692] PMID:27513637
  Regulation: Inhibited at high G1P concentrations.
  Function: Involved in the biosynthesis of the maltose-1-phosphate (M1P) building block required for alpha-glucan production by the key enzyme GlgE (PubMed:18808383, PubMed:27513637). Catalyzes the formation of an alpha-1,4 linkage between glucose from ADP-glucose and glucose 1-phosphate (G1P) to yield maltose-1-phosphate (M1P) (PubMed:27513637). Also able to catalyze the elongation of the non-reducing ends of glycogen, maltodextrin and maltoheptaose using ADP-glucose as sugar donor, however the rate of the reaction appears to be too low to be physiologically relevant (PubMed:27513637). GlgM is also able to use UDP-glucose as sugar donor with G1P, however, it is less efficient than with ADP-glucose (PubMed:27513637). UDP-glucose is not used as sugar donor when glycogen is used as acceptor (PubMed:27513637).
  Evidence for the pathway: experimental (PMID:18808383, PMID:27513637)
Member: Trehalose synthase/amylase TreS, gene treS (Rv0126), UniProt P9WQ19, EC 3.2.1.1, 5.4.99.16
  D-maltose = alpha,alpha-trehalose [RHEA:15145] PMID:18505459
  Endohydrolysis of (1->4)-alpha-D-glucosidic linkages in polysaccharides containing three or more (1->4)-alpha-linked D-glucose units. PMID:18505459
  Evidence for the pathway: experimental (PMID:27513637)

Pathway: capsule polysaccharide biosynthesis (capsule biogenesis) in Mycobacterium tuberculosis (strain ATCC 25618 / H37Rv).
